Methylmethacrylate
Mus musculus, Comparative Toxicogenomics Database, MeSH D020366

Methylmethacrylate results in increased expression of mRNA:
- Alas1, Aldh3a1, Arl4d, Cbr3, Ccn5, Erg, Gclm, Gla, Gsta1, Gsta2, Gsta4, H2bc1, H2bc11, H2bc12, H2bc13, H2bc14, H2bc15, H2bc22, H2bc3, H2bc4, H2bc7, H2bc9, Hmox1, Itgb7, Nedd4l, Nqo1, Pappa2, Procr, Serpinb9e, Slc22a4, Slc7a11, Srxn1, Tdpoz1, Thbd, Usp17lc, Usp17la, Usp17lb (PMID 16916219)

Methylmethacrylate results in increased expression of protein:
- Cxcl2, Il1a (PMID 23178550)
